L-tryptophan biosynthesis in Rhodopseudomonas palustris (strain ATCC BAA-98 / CGA009)

Class: Amino-acid biosynthesis

Sub-pathway: L-tryptophan from chorismate
Step 2 of 5: Anthranilate phosphoribosyltransferase, gene trpD (RPA2890), UniProt Q6N5T0, EC 2.4.2.18
  N-(5-phospho-beta-D-ribosyl)anthranilate + diphosphate = 5-phospho-alpha-D-ribose 1-diphosphate + anthranilate [RHEA:11768]
  Cofactors: Mg(2+)
  Function: Catalyzes the transfer of the phosphoribosyl group of 5-phosphorylribose-1-pyrophosphate (PRPP) to anthranilate to yield N-(5'-phosphoribosyl)-anthranilate (PRA).
  Evidence for the pathway: by sequence model
Step 3 of 5: N-(5'-phosphoribosyl)anthranilate isomerase, gene trpF (RPA0068), UniProt Q6NDN7, EC 5.3.1.24
  N-(5-phospho-beta-D-ribosyl)anthranilate = 1-(2-carboxyphenylamino)-1-deoxy-D-ribulose 5-phosphate [RHEA:21540]
  Evidence for the pathway: by sequence model
Step 5 of 5: Tryptophan synthase alpha chain, gene trpA (RPA0070), UniProt Q6NDN5, EC 4.2.1.20
  (1S,2R)-1-C-(indol-3-yl)glycerol 3-phosphate + L-serine = D-glyceraldehyde 3-phosphate + L-tryptophan + H2O [RHEA:10532]
  Evidence for the pathway: by sequence model
Step 5 of 5: Tryptophan synthase beta chain, gene trpB (RPA0069), UniProt Q6NDN6, EC 4.2.1.20
  (1S,2R)-1-C-(indol-3-yl)glycerol 3-phosphate + L-serine = D-glyceraldehyde 3-phosphate + L-tryptophan + H2O [RHEA:10532]
  Cofactors: pyridoxal 5'-phosphate
  Function: The beta subunit is responsible for the synthesis of L-tryptophan from indole and L-serine.
  Evidence for the pathway: by sequence model
